MNXR197732: RXN0-6511.c

Reaction: 2-oxepin-2(3H)-ylideneacetyl-CoA (MNXM1371492) + NADP(+) (MNXM5) + 2 H2O (WATER) = 2 H(+) (MNXM1) + 3-oxo-5,6-didehydrosuberyl-CoA (MNXM735195) + NADPH (MNXM738702)
Mass and charge balanced.
Compounds:
- 2-oxepin-2(3H)-ylideneacetyl-CoA (MNXM1371492; chebi:63252), C29H38N7O18P3S, charge -4, SMILES CC(C)(COP(=O)([O-])OP(=O)([O-])OC[C@H]1O[C@@H](N2C=NC3=C2N=CN=C3N)[C@H](O)[C@@H]1OP(=O)([O-])[O-])[C@@H](O)C(=O)NCCC(=O)NCCSC(=O)/C=C1/CC=CC=CO1
- NADP(+) (MNXM5; chebi:58349), C21H25N7O17P3, charge -3, SMILES NC(=O)C1=CC=C[N+]([C@@H]2O[C@H](COP(=O)([O-])OP(=O)([O-])OC[C@H]3O[C@@H](N4C=NC5=C4N=CN=C5N)[C@H](OP(=O)([O-])[O-])[C@@H]3O)[C@@H](O)[C@H]2O)=C1
- H2O (WATER; mnx:WATER), H2O, charge 0, SMILES [H]O[H]
- H(+) (MNXM1; mnx:PROTON), H, charge 1, SMILES [H+]
- 3-oxo-5,6-didehydrosuberyl-CoA (MNXM735195; chebi:63255), C29H39N7O20P3S, charge -5, SMILES CC(C)(COP(=O)([O-])OP(=O)([O-])OC[C@H]1O[C@@H](N2C=NC3=C2N=CN=C3N)[C@H](O)[C@@H]1OP(=O)([O-])[O-])[C@@H](O)C(=O)NCCC(=O)NCCSC(=O)CC(=O)CC=CCC(=O)[O-]
- NADPH (MNXM738702; chebi:57783), C21H26N7O17P3, charge -4, SMILES NC(=O)C1=CN([C@@H]2O[C@H](COP(=O)([O-])OP(=O)([O-])OC[C@H]3O[C@@H](N4C=NC5=C4N=CN=C5N)[C@H](OP(=O)([O-])[O-])[C@@H]3O)[C@@H](O)[C@H]2O)C=CC1
EC numbers: 1.17.1.-

The same reaction in each source database:
- Rhea 34875: 2-oxepin-2(3H)-ylideneacetyl-CoA + NADP(+) + 2 H2O = 3-oxo-5,6-didehydrosuberyl-CoA + NADPH + 2 H(+)
- ModelSEED rxn26414 (RXN0-6511.c): 2 H2O + NADP + 2-Oxepin-2(3H)-ylideneacetyl-CoA = NADPH + 2 H+ + 3-Oxo-5,6-dehydrosuberyl-CoA
